TNFSF10: innate immunity interactions
Curated in InnateDB. Organism: Homo sapiens.

STAT5B physically associates with TNFSF10 gene (physical association; TNFSF10 DNA). chromatin immunoprecipitation array, CD4-positive, alpha-beta T cell, peripheral blood, PMID 24497979